Glycosaminoglycan biosynthesis - chondroitin sulfate / dermatan sulfate
KEGG reference pathway map00532
Class: Metabolism > Glycan biosynthesis and metabolism

Glycosaminoglycans (GAGs) are linear polysaccharide chains consisting of repeating disaccharide units and form proteglycans by covalently attaching to their core proteins. Chondroitin sulfate (CS) is a glycosaminoglycan with the disaccharide unit of beta-D-galactosamine (GalNAc) and beta-D-glucuronic acid (GlcA), and often modified with ester-linked sulfate at certain positions. Dermatan sulfate (DS) is a modified form of CS, in which a portion of D-glucuronate residues is epimerized to L-iduronates (IdoA). CS and DS are linked to serine residues in core proteins via a linkage tetrasaccharide formed by the transfer of xylose and three more residues. The assembly process of CS is initiated by transferring GalNAc residue to the linkage tetrasaccharide. The polymerization is catalyzed by bifunctional enzymes (chondroitin synthases) possessing both beta 1,3 glucuronosyltransferase and beta 1,4 N-acetylgalactosaminyltransferase activities. Chondroitin polymerization also requires the action of the chondroitin polymerizing factor. There are various O-sulfation patterns in CS and DS, where 4-O sulfation and 6-O sulfation of GalNAc and 2-O-sulfation of the uronic acids (GlcA / IdoA) are mainly found.

## Glycosaminoglycan biosynthesis, linkage tetrasaccharide (module M00057)
1) [Protein]-L-serine => (Xyl)1 (Ser)1. Reaction R05925: UDP-D-xylose + [Protein]-L-serine <=> UDP + G00154 [EC 2.4.2.26, 2.4.2.63]. Catalysed by protein xylosyltransferase (XYLT, K00771). Genes: human XYLT1, XYLT2.
2) (Xyl)1 (Ser)1 => (Gal)1 (Xyl)1 (Ser)1. Reaction R05926: UDP-D-galactose + G00154 <=> UDP + G00155 [EC 2.4.1.133]. Catalysed by xylosylprotein 4-beta-galactosyltransferase (B4GALT7, K00733). Genes: human B4GALT7.
3) (Gal)1 (Xyl)1 (Ser)1 => (Gal)2 (Xyl)1 (Ser)1. Reaction R05927: UDP-D-galactose + G00155 <=> UDP + G00156 [EC 2.4.1.134]. Catalysed by galactosylxylosylprotein 3-beta-galactosyltransferase (B3GALT6, K00734). Genes: human B3GALT6.
4) (Gal)2 (Xyl)1 (Ser)1 => (Gal)2 (GlcA)1 (Xyl)1 (Ser)1. Reaction R05928: UDP-D-glucuronate + G00156 <=> UDP + G00157 [EC 2.4.1.135]. Catalysed by galactosylgalactosylxylosylprotein 3-beta-glucuronosyltransferase 3 (B3GAT3, K10158). Genes: human B3GAT3.

## Glycosaminoglycan biosynthesis, chondroitin sulfate backbone (module M00058)
1) (Gal)2 (GlcA)1 (Xyl)1 (Ser)1 => (Gal)2 (GalNAc)1 (GlcA)1 (Xyl)1 (Ser)1. Reaction R05929: UDP-N-acetyl-D-galactosamine + G00157 <=> UDP + G00158 [EC 2.4.1.174]. Catalysed by chondroitin sulfate N-acetylgalactosaminyltransferase 1/2 (CSGALNACT1_2, K00746). Genes: human CSGALNACT2, CSGALNACT1.
2) (Gal)2 (GalNAc)1 (GlcA)1 (Xyl)1 (Ser)1 => (Gal)2 (GalNAc)1 (GlcA)2 (Xyl)1 (Ser)1. Reaction R05931: UDP-D-glucuronate + G00158 <=> UDP + G00159 [EC 2.4.1.226]. Catalysed by chondroitin polymerizing factor (CHPF, K00747); chondroitin polymerizing factor 2 (CHPF2, K03419); chondroitin sulfate synthase (CHSY, K13499); chondroitin synthase (fcbD, K13500). Genes: human CHPF, CHPF2, CHSY1, CHSY3.
3) (Gal)2 (GalNAc)1 (GlcA)2 (Xyl)1 (Ser)1 => (Gal)2 (GalNAc)2 (GlcA)2 (Xyl)1 (Ser)1. Reaction R05932: UDP-N-acetyl-D-galactosamine + G00159 <=> UDP + G00160 [EC 2.4.1.175]. Catalysed by chondroitin polymerizing factor (CHPF, K00747); chondroitin sulfate synthase (CHSY, K13499); chondroitin synthase (fcbD, K13500). Genes: human CHPF, CHSY1, CHSY3.

## Further reactions
* Reaction R04104: Chondroitin <=> Dermatan [EC 5.1.3.19]. Catalysed by chondroitin-glucuronate 5-epimerase (DSE, K01794). Genes: human DSE, DSEL.

## Other orthologs on the map
* chondroitin 4-sulfotransferase 11 (CHST11, K01017) [EC 2.8.2.5]: human CHST11
* chondroitin 6-sulfotransferase 3 (CHST3, K01020) [EC 2.8.2.17]: human CHST3
* dermatan/chondrotin sulfate uronyl 2-O-sulfotransferase UST (UST, K03193) [EC 2.8.2.-]: human UST
* chondroitin 4-sulfotransferase 12 (CHST12, K04742) [EC 2.8.2.5]: human CHST12
* chondroitin 6-sulfotransferase 7 (CHST7, K04743) [EC 2.8.2.17]: human CHST7
* chondroitin 4-sulfotransferase 13 (CHST13, K07779) [EC 2.8.2.5]: human CHST13
* dermatan 4-sulfotransferase 1 (D4ST1, K08105) [EC 2.8.2.35]: human CHST14
* N-acetylgalactosamine 4-sulfate 6-O-sulfotransferase (CHST15, K08106) [EC 2.8.2.33]: human CHST15

## Other compounds on the map
* 3'-Phosphoadenylyl sulfate (C00053)
* Adenosine 3',5'-bisphosphate (C00054)

## Modules
* Glycosaminoglycan biosynthesis, linkage tetrasaccharide (M00057)
* Glycosaminoglycan biosynthesis, chondroitin sulfate backbone (M00058)

## Network elements (human)
* Glycosaminoglycan biosynthesis, linkage tetrasaccharide (N01574)
* Chondroitin sulfate biosynthesis (N01580)
* Dermatan sulfate biosynthesis (N01581)

## Related pathways
* Glycosaminoglycan degradation (map00531)

## Cross-references
* GO: 0030206 0030208

## References
* Sugahara K and Kitagawa H. Recent advances in the study of the biosynthesis and functions of sulfated glycosaminoglycans. Curr Opin Struct Biol 10:518-27 (2000) doi:10.1016/S0959-440X(00)00125-1
* Li JP et al. Characterization of the D-glucuronyl C5-epimerase involved in the biosynthesis of heparin and heparan sulfate. J Biol Chem 276:20069-77 (2001) doi:10.1074/jbc.M011783200
* Gotting C et al. Molecular cloning and expression of human UDP-d-Xylose:proteoglycan core protein beta-d-xylosyltransferase and its first isoform XT-II. J Mol Biol 304:517-28 (2000) doi:10.1006/jmbi.2000.4261
* Almeida R et al. Cloning and expression of a proteoglycan UDP-galactose:beta-xylose beta1,4-galactosyltransferase I. A seventh member of the human beta4-galactosyltransferase gene family. J Biol Chem 274:26165-71 (1999) doi:10.1074/jbc.274.37.26165
* Bai X et al. Biosynthesis of the linkage region of glycosaminoglycans: cloning and activity of galactosyltransferase II, the sixth member of the beta 1,3-galactosyltransferase family (beta 3GalT6). J Biol Chem 276:48189-95 (2001) doi:10.1074/jbc.M107339200
* Kitagawa H et al. Molecular cloning and expression of glucuronyltransferase I involved in the biosynthesis of the glycosaminoglycan-protein linkage region of proteoglycans. J Biol Chem 273:6615-8 (1998) PMID:9506957
* Silbert JE and Sugumaran G. Biosynthesis of chondroitin/dermatan sulfate. IUBMB Life 54:177-86 (2002) doi:10.1080/15216540214923
* Izumikawa T et al. Involvement of chondroitin sulfate synthase-3 (chondroitin synthase-2) in chondroitin polymerization through its interaction with chondroitin synthase-1 or chondroitin-polymerizing factor. Biochem J 403:545-52 (2007) doi:10.1042/BJ20061876
* Kitagawa H et al. Molecular cloning of a chondroitin polymerizing factor that cooperates with chondroitin synthase for chondroitin polymerization. J Biol Chem 278:23666-71 (2003) doi:10.1074/jbc.M302493200
* Izumikawa T et al. Chondroitin 4-O-sulfotransferase-1 regulates the chain length of chondroitin sulfate in co-operation with chondroitin N-acetylgalactosaminyltransferase-2. Biochem J 434:321-31 (2011) doi:10.1042/BJ20101456
* Malmstrom A et al. Iduronic Acid in chondroitin/dermatan sulfate: biosynthesis and biological function. J Histochem Cytochem 60:916-25 (2012) doi:10.1369/0022155412459857
* Sugahara K and Mikami T. Chondroitin/dermatan sulfate in the central nervous system. Curr Opin Struct Biol 17:536-45 (2007) doi:10.1016/j.sbi.2007.08.015
* Kusche-Gullberg M and Kjellen L. Sulfotransferases in glycosaminoglycan biosynthesis. Curr Opin Struct Biol 13:605-11 (2003) doi:10.1016/j.sbi.2003.08.002
* Pacheco B et al. Dermatan 4-O-sulfotransferase 1 is pivotal in the formation of iduronic acid blocks in dermatan sulfate. Glycobiology 19:1197-203 (2009) doi:10.1093/glycob/cwp110
* Prabhakar V and Sasisekharan R. The biosynthesis and catabolism of galactosaminoglycans. Adv Pharmacol 53:69-115 (2006) doi:10.1016/S1054-3589(05)53005-9
* Mikami T et al. Specificities of three distinct human chondroitin/dermatan N-acetylgalactosamine 4-O-sulfotransferases demonstrated using partially desulfated dermatan sulfate as an acceptor: implication of differential roles in dermatan sulfate biosynthesis. J Biol Chem 278:36115-27 (2003) doi:10.1074/jbc.M306044200
* PubMed ids linked to this entry: 10473568, 11042448, 11099377, 11274177, 11551958, 12512856, 12716890, 12847091, 14568616, 17239763, 17253960, 17928217, 19661164, 21138417, 22899863, 9506957
